Hemagglutinin-neuraminidase (gene HN, UniProt P04850, HMDBP14355)

Organism: Simian virus 5 (strain W3)
EC: 3.2.1.18
Specific function: Attaches the virus to sialic acid-containing cell receptors and thereby initiating infection. Binding of HN protein to the receptor induces a conformational change that allows the F protein to trigger virion/cell membranes fusion (By similarity).Neuraminidase activity ensures the efficient spread of the virus by dissociating the mature virions from the neuraminic acid containing glycoproteins.
Domains: HN (PF00423)

Gene Ontology
Biological process: virion attachment to host cell; viral budding from plasma membrane; viral entry into host cell
Cellular component: host cell plasma membrane; virion membrane; integral to membrane; viral envelope
Molecular function: host cell surface receptor binding; exo-alpha-(2->8)-sialidase activity; exo-alpha-(2->6)-sialidase activity; exo-alpha-(2->3)-sialidase activity; identical protein binding

References
PMID 1765772, PMID 3973974, PMID 15893670